Pathway figure: Antimetastatic Effects of Curcumin in Oral and Gastrointestinal Cancers
Paper: Antimetastatic Effects of Curcumin in Oral and Gastrointestinal Cancers. Amirhossein Davoodvandi, et al. Front Pharmacol. 2021;12:668567. PMC8386020, F4
Candidate Homo sapiens genes, from OCR of the figure and alias matching: INF2, RHEB, EGFR, LAP
Candidate Mus musculus genes, from OCR of the figure and alias matching: Inf2, Rheb, Egfr

Caption: EGFR signaling pathway: This schematic indicates the essential components of the RAS/RAF/MEK/ERK and PI3K/Akt/mTOR signaling pathways and their efficacy on the cascade of metastasis. EGFR, an activated receptor tyrosine kinase, triggers both cascades that result in the stimulation of Akt, mTOR-1/-2, and ERK as the downstream effectors. Some drug agents target these signaling pathways, including panitumumab, vemurafenib, dabrafenib, cetuximab, trastuzumab, and gefitinib, sorafenib, selumetinib, lapatinib, temsirolimus, erlotinib, perifosine, trametinib, everolimus. Curumin is able to inhibit EGFR signaling.
